Organism: Staphylococcus haemolyticus (strain JCSC1435)

Member: Bifunctional protein GlmU, gene glmU (SH2512), UniProt Q4L3F6, EC 2.7.7.23, 2.3.1.157
  alpha-D-glucosamine 1-phosphate + acetyl-CoA = N-acetyl-alpha-D-glucosamine 1-phosphate + CoA + H(+) [RHEA:13725]
  N-acetyl-alpha-D-glucosamine 1-phosphate + UTP + H(+) = UDP-N-acetyl-alpha-D-glucosamine + diphosphate [RHEA:13509]
  Cofactors: Mg(2+)
  Location: Cytoplasm
  Function: Catalyzes the last two sequential reactions in the de novo biosynthetic pathway for UDP-N-acetylglucosamine (UDP-GlcNAc). The C-terminal domain catalyzes the transfer of acetyl group from acetyl coenzyme A to glucosamine-1-phosphate (GlcN-1-P) to produce N-acetylglucosamine-1-phosphate (GlcNAc-1-P), which is converted into UDP-GlcNAc by the transfer of uridine 5-monophosphate (from uridine 5-triphosphate), a reaction catalyzed by the N-terminal domain.
  Evidence for the pathway: by sequence model

Pathway: LPS lipid A biosynthesis (bacterial outer membrane biogenesis) in Staphylococcus haemolyticus (strain JCSC1435).
